Pathway: L-arginine biosynthesis
Organism: Xanthomonas campestris pv. campestris (strain ATCC 33913 / DSM 3586 / NCPPB 528 / LMG 568 / P 25)

Class: Amino-acid biosynthesis

Member: N-acetyl-L-citrulline deacetylase, gene argE' (XCC2246), UniProt Q8P8J5, EC 3.5.1.-
  N(2)-acetyl-L-citrulline + H2O => L-citrulline + acetate [RHEA:61092] PMID:16511126, PMID:16585758
  N(2)-acetyl-L-ornithine + H2O = L-ornithine + acetate [RHEA:15941] PMID:16585758
  Cofactors: Co(2+)
  Function: Catalyzes the deacetylation of N-acetyl-L-citrulline to produce L-citrulline. This is a step in an alternative arginine biosynthesis pathway (PubMed:16511126, PubMed:16585758). Is also able to catalyze the deacetylation of N-acetylornithine in vitro, with almost equal velocity. However, this reaction may be not relevant in vivo since Xanthomonas does not possess the canonical argF gene and cannot convert ornithine to citrulline via ArgF' (PubMed:16585758).
  Evidence for the pathway: curator inference (PMID:16511126, PMID:16585758)
Member: N-acetylornithine carbamoyltransferase, gene argF' (XCC2249), UniProt Q8P8J2, EC 2.1.3.9
  N(2)-acetyl-L-ornithine + carbamoyl phosphate => N(2)-acetyl-L-citrulline + phosphate + H(+) [RHEA:18609] PMID:16585758
  Regulation: Carboxylation at Lys-302 increases the catalytic activity of the enzyme (PubMed:20695527). Is potently inhibited by N(alpha)-acetyl-N(delta)-phosphonoacetyl-L-ornithine (PALAO) (PubMed:16585758).
  Location: Cytoplasm
  Function: Catalyzes the transfer of the carbamoyl group from carbamoyl phosphate to the delta-amino group of N(2)-acetyl-L-ornithine to produce N(2)-acetyl-L-citrulline. This is a step in an alternative arginine biosynthesis pathway. The enzyme has no activity with ornithine.
  Evidence for the pathway: curator inference (PMID:16585758)

Sub-pathway: N(2)-acetyl-L-ornithine from L-glutamate
Step 2 of 4: Acetylglutamate kinase, gene argB (XCC2245), UniProt Q8P8J6, EC 2.7.2.8
  N-acetyl-L-glutamate + ATP = N-acetyl-L-glutamyl 5-phosphate + ADP [RHEA:14629]
  Location: Cytoplasm
Step 3 of 4: N-acetyl-gamma-glutamyl-phosphate reductase, gene argC (XCC2243), UniProt Q8P8J8, EC 1.2.1.38
  N-acetyl-L-glutamate 5-semialdehyde + phosphate + NADP(+) = N-acetyl-L-glutamyl 5-phosphate + NADPH + H(+) [RHEA:21588]
  Location: Cytoplasm
  Evidence for the pathway: by sequence model
Step 4 of 4: Acetylornithine aminotransferase, gene argD (XCC3282), UniProt Q8P5Q4, EC 2.6.1.11
  N(2)-acetyl-L-ornithine + 2-oxoglutarate = N-acetyl-L-glutamate 5-semialdehyde + L-glutamate [RHEA:18049]
  Cofactors: pyridoxal 5'-phosphate
  Location: Cytoplasm
  Evidence for the pathway: by sequence model

Sub-pathway: carbamoyl phosphate from bicarbonate
Step 1 of 1: Carbamoyl phosphate synthase small chain, gene carA (XCC1841), UniProt P58896, EC 6.3.5.5
  hydrogencarbonate + L-glutamine + 2 ATP + H2O = carbamoyl phosphate + L-glutamate + 2 ADP + phosphate + 2 H(+) [RHEA:18633]
  L-glutamine + H2O = L-glutamate + NH4(+) [RHEA:15889]
  Function: Small subunit of the glutamine-dependent carbamoyl phosphate synthetase (CPSase). CPSase catalyzes the formation of carbamoyl phosphate from the ammonia moiety of glutamine, carbonate, and phosphate donated by ATP, constituting the first step of 2 biosynthetic pathways, one leading to arginine and/or urea and the other to pyrimidine nucleotides. The small subunit (glutamine amidotransferase) binds and cleaves glutamine to supply the large subunit with the substrate ammonia.
  Evidence for the pathway: by sequence model
Step 1 of 1: Carbamoyl phosphate synthase large chain, gene carB (XCC1843), UniProt P58943, EC 6.3.4.16, 6.3.5.5
  hydrogencarbonate + L-glutamine + 2 ATP + H2O = carbamoyl phosphate + L-glutamate + 2 ADP + phosphate + 2 H(+) [RHEA:18633]
  hydrogencarbonate + NH4(+) + 2 ATP = carbamoyl phosphate + 2 ADP + phosphate + 2 H(+) [RHEA:18029]
  Cofactors: Mg(2+), Mn(2+)
  Function: Large subunit of the glutamine-dependent carbamoyl phosphate synthetase (CPSase). CPSase catalyzes the formation of carbamoyl phosphate from the ammonia moiety of glutamine, carbonate, and phosphate donated by ATP, constituting the first step of 2 biosynthetic pathways, one leading to arginine and/or urea and the other to pyrimidine nucleotides. The large subunit (synthetase) binds the substrates ammonia (free or transferred from glutamine from the small subunit), hydrogencarbonate and ATP and carries out an ATP-coupled ligase reaction, activating hydrogencarbonate by forming carboxy phosphate which reacts with ammonia to form carbamoyl phosphate.
  Evidence for the pathway: by sequence model

Sub-pathway: L-arginine from L-ornithine and carbamoyl phosphate
Step 2 of 3: Argininosuccinate synthase, gene argG (XCC2247), UniProt Q8P8J4, EC 6.3.4.5
  L-citrulline + L-aspartate + ATP = 2-(N(omega)-L-arginino)succinate + AMP + diphosphate + H(+) [RHEA:10932]
  Location: Cytoplasm
  Evidence for the pathway: by sequence model
Step 3 of 3: Argininosuccinate lyase, gene argH (XCC2242), UniProt Q8P8J9, EC 4.3.2.1
  2-(N(omega)-L-arginino)succinate = fumarate + L-arginine [RHEA:24020]
  Location: Cytoplasm
  Evidence for the pathway: by sequence model
